trans-lycopene biosynthesis I

Organisms with evidence: Zea mays, Narcissus pseudonarcissus, Chlamydomonas reinhardtii
Source: PlantCyc 17.0

Identifier: PWY-5942
Pathway class: Lycopene Biosynthesis
Part of: β-carotene biosynthesis (engineered)
Sub-pathways: neurosporene biosynthesis
Linked pathways: all-trans-lycopene -> bixin biosynthesis -> β-carotene biosynthesis -> α-carotene biosynthesis; geranylgeranyl pyrophosphate -> geranylgeranyl pyrophosphate biosynthesis

Reaction steps:
1. all-trans neurosporene + an oxidized electron carrier => all-trans-lycopene + a reduced two electron carrier (RXN-12412)
   no enzyme is linked to this step in the database
2. prephytoene pyrophosphate => 15-cis-phytoene + pyrophosphate (EC 2.5.1.32; RXNARA-8002)
   enzyme: phytoene synthase [Arabidopsis thaliana], encoded by PSY (AT5G17230); evidence: PMID 8016277, 9351247, 12805607. Note: Phytoene synthase (PSY) catalyzes the committed step to carotenoids. The enzyme converts all-trans-geranyl-geranyl diphosphate, produced by the upstream methylerythritol phosphate pathway and geranylgeranyl pyrophosphate synthase, to 15-cis-phytoene. A cDNA encoding phytoene synthase (PSY) was isolated from Arabidopsis thaliana based on the PSY1 cDNA of tomato. Phytoene synthase catalyzes the dimerization of two molecules of geranylgeranyl pyrophosphate to phytoene. The PSY gene was overexpressed in Arabidopsis seedlings resulting in a significant increase of one the phytoene successor intermediate β-carotene. It has been demonstrated in phytochrome mutants of Arabidopsis thaliana that the expression of PSY is under the control of phytochrome.
   enzyme: phytoene synthase [Zea mays], encoded by PSY1 (GRMZM2G300348); evidence: PMID 12354969, 8722797, 15793573. Note: The PSY1 gene of maize (originally named Y1 for the phenotype of yellow endosperm) was the first carotenoid biosynthetic gene isolated from a monocotyledonous plant, although its exact function was not known at the time. The gene was subsequently sequenced and found to encode phytoene synthase. The cDNA was later stably transformed, along with several homologous genes from other organisms, into inherently carotenogenic maize callus, and the performance of the various PSY genes was estimated in terms of both the absolute amounts of carotenoid produced and in the proportion of highly colored calli. The Maize gene was found to be the most efficacious, with a high carotenoid content, and was thus chosen to be used in the construction of an improved Golden Rice strain (β-carotene-producing rice).
   enzyme: phytoene synthase [Narcissus pseudonarcissus], encoded by PSY; located in thylakoid membrane; evidence: PMID 8953242, 8653112, 9288918, 10634784. Note: A cDNA encoding phytoene synthase was cloned from a Narcissus pseudonarcissus flower cDNA library, and the corresponding protein was overexpressed in insect cells using the baculovirus lipofection system. The protein contains an N-terminal transit peptide, and a version in which that sequence has been removed had a much higher activity than the full-length enzyme. The shortened form bound quantitatively to lipid bilayers, and required galactolipids for catalytic activity. Antibodies raised against the recombinant enzyme revealed the presence of two distinct forms of the protein in the cells - a membrane-bound active form and a soluble inactive form, present in the chromoplast stroma. The soluble form forms a protein complex that also conrtains a 70-kDa heat-shock-protein (Hsp70) protein. The soluble form can associate with protein-free liposomal membranes made from chromoplast lipids, and upon addition of FAD becomes active. Once activated, FAD is not required for continuing activity. In a different study the cDNA was cloned and used for in vitro transcription and translation. The recombinant protein was imported into isolated pea chloroplasts, resulting in its truncation by 3kD, and its localization was studied. It was shown that upon import the protein binds specifically to thylakoid membranes. It has been suggested that phytoene synthase form a complex with phytoene desaturase in the stroma prior to binding to the membranes. In a later study, the gene was cloned into rice, as part of engineering an β-carotene synthetic pathway into the rice endosperm (the resulting strain known as Golden Rice).
   enzyme: phytoene synthase [Chlamydomonas reinhardtii], encoded by g1866.t1
[neurosporene biosynthesis]
3. 2 geranylgeranyl pyrophosphate => prephytoene pyrophosphate + pyrophosphate (EC 2.5.1.32; 2.5.1.32-RXN)
   enzyme: prephytoene synthase [Arabidopsis thaliana], encoded by PSY (AT5G17230); evidence: PMID 8016277, 9351247, 12805607. Note: Phytoene synthase (PSY) catalyzes the committed step to carotenoids. The enzyme converts all-trans-geranyl-geranyl diphosphate, produced by the upstream methylerythritol phosphate pathway and geranylgeranyl pyrophosphate synthase, to 15-cis-phytoene. A cDNA encoding phytoene synthase (PSY) was isolated from Arabidopsis thaliana based on the PSY1 cDNA of tomato. Phytoene synthase catalyzes the dimerization of two molecules of geranylgeranyl pyrophosphate to phytoene. The PSY gene was overexpressed in Arabidopsis seedlings resulting in a significant increase of one the phytoene successor intermediate β-carotene. It has been demonstrated in phytochrome mutants of Arabidopsis thaliana that the expression of PSY is under the control of phytochrome.
   enzyme: prephytoene diphosphate synthase [Zea mays], encoded by PSY1 (GRMZM2G300348); evidence: PMID 12354969, 8722797, 15793573. Note: The PSY1 gene of maize (originally named Y1 for the phenotype of yellow endosperm) was the first carotenoid biosynthetic gene isolated from a monocotyledonous plant, although its exact function was not known at the time. The gene was subsequently sequenced and found to encode phytoene synthase. The cDNA was later stably transformed, along with several homologous genes from other organisms, into inherently carotenogenic maize callus, and the performance of the various PSY genes was estimated in terms of both the absolute amounts of carotenoid produced and in the proportion of highly colored calli. The Maize gene was found to be the most efficacious, with a high carotenoid content, and was thus chosen to be used in the construction of an improved Golden Rice strain (β-carotene-producing rice).
   enzyme: prephytoene diphosphate synthase [Narcissus pseudonarcissus], encoded by PSY; located in thylakoid membrane; evidence: PMID 8953242, 8653112, 9288918, 10634784. Note: A cDNA encoding phytoene synthase was cloned from a Narcissus pseudonarcissus flower cDNA library, and the corresponding protein was overexpressed in insect cells using the baculovirus lipofection system. The protein contains an N-terminal transit peptide, and a version in which that sequence has been removed had a much higher activity than the full-length enzyme. The shortened form bound quantitatively to lipid bilayers, and required galactolipids for catalytic activity. Antibodies raised against the recombinant enzyme revealed the presence of two distinct forms of the protein in the cells - a membrane-bound active form and a soluble inactive form, present in the chromoplast stroma. The soluble form forms a protein complex that also conrtains a 70-kDa heat-shock-protein (Hsp70) protein. The soluble form can associate with protein-free liposomal membranes made from chromoplast lipids, and upon addition of FAD becomes active. Once activated, FAD is not required for continuing activity. In a different study the cDNA was cloned and used for in vitro transcription and translation. The recombinant protein was imported into isolated pea chloroplasts, resulting in its truncation by 3kD, and its localization was studied. It was shown that upon import the protein binds specifically to thylakoid membranes. It has been suggested that phytoene synthase form a complex with phytoene desaturase in the stroma prior to binding to the membranes. In a later study, the gene was cloned into rice, as part of engineering an β-carotene synthetic pathway into the rice endosperm (the resulting strain known as Golden Rice).
   enzyme: phytoene synthase [Chlamydomonas reinhardtii], encoded by g1866.t1
4. 15-cis-phytoene + an oxidized electron carrier => all-trans phytofluene + a reduced two electron carrier (EC 1.14.99.-; RXN-8023)
   enzyme: phytoene desaturase [Arabidopsis thaliana], gene not recorded; evidence: PMID 9914519. Note: The enzyme phytoene desaturase (PYD) from Arabidopsis thaliana was expressed in E. coli and its function demonstrated.
   follows step 2
5. all-trans phytofluene + an oxidized electron carrier => all-trans-ζ-carotene + a reduced two electron carrier (EC 1.14.99.-; RXN-8024)
   enzyme: phytoene desaturase [Arabidopsis thaliana], gene not recorded; evidence: PMID 9914519. Note: The enzyme phytoene desaturase (PYD) from Arabidopsis thaliana was expressed in E. coli and its function demonstrated.
6. all-trans-ζ-carotene + an oxidized electron carrier => all-trans neurosporene + a reduced two electron carrier (EC 1.14.99.30; RXN-8022)
   enzyme: ζ-carotene desaturase [Arabidopsis thaliana], gene not recorded; evidence: PMID 9914519. Note: In light ζ-Carotene meets the stereospecific requirements of ζ-carotene desaturase and pro-lycopene is formed. The enzyme has been recombinantly expressed and purified in E. coli and its function demonstrated.

Genes (3): PSY, PSY1, g1866.t1
